Curated chemical-gene interactions, Comparative Toxicogenomics Database
Organism: Rattus norvegicus

Effects on cell and tissue processes:
- [paclobutrazol affects amino acid metabolic process] which results in increased abundance of the compound, in Urine (PMID 35298131)

Compound: muconic acid (MeSH C005939)
